ComPA two-component signal transduction system

Organism: Bacillus subtilis 168
Source: BsubCyc 2.6

Identifier: PWY8J2-4
Pathway class: Signal transduction pathways

Steps:
1. ATP + comP (BSU31690) product => ADP + comP (BSU31690) product (RXN8J2-12)
   no enzyme is linked to this step in the database
2. comP (BSU31690) product + ComA two-component response regulator => comP (BSU31690) product + comA (BSU31680) product (RXN8J2-13)
   no enzyme is linked to this step in the database

Genes (2): comP, comA
